Organism: Bacillus anthracis (strain A0248)

Sub-pathway: phosphatidylethanolamine from CDP-diacylglycerol
Step 2 of 2: Phosphatidylserine decarboxylase proenzyme, gene psd (BAA_4583), UniProt C3P929, EC 4.1.1.65
  a 1,2-diacyl-sn-glycero-3-phospho-L-serine + H(+) = a 1,2-diacyl-sn-glycero-3-phosphoethanolamine + CO2 [RHEA:20828]
  Cofactors: pyruvate
  Location: Cell membrane; Peripheral membrane protein
  Evidence for the pathway: by sequence model

Pathway: phosphatidylethanolamine biosynthesis (phospholipid metabolism) in Bacillus anthracis (strain A0248).
